Organism: Endomicrobium trichonymphae

Sub-pathway: glycine from L-serine
Step 1 of 1: Serine hydroxymethyltransferase, gene glyA (TGRD_669), UniProt B1GYQ9, EC 2.1.2.1
  (6R)-5,10-methylene-5,6,7,8-tetrahydrofolate + glycine + H2O = (6S)-5,6,7,8-tetrahydrofolate + L-serine [RHEA:15481]
  Cofactors: pyridoxal 5'-phosphate
  Location: Cytoplasm
  Function: Catalyzes the reversible interconversion of serine and glycine with tetrahydrofolate (THF) serving as the one-carbon carrier. This reaction serves as the major source of one-carbon groups required for the biosynthesis of purines, thymidylate, methionine, and other important biomolecules. Also exhibits THF-independent aldolase activity toward beta-hydroxyamino acids, producing glycine and aldehydes, via a retro-aldol mechanism.
  Evidence for the pathway: by sequence model

Pathway: glycine biosynthesis (amino-acid biosynthesis) in Endomicrobium trichonymphae.
